Sorbitol (cpd00588) in ModelSEED biochemistry

formula C6H14O6, charge 0, mass 182.0; SMILES OC[C@@H](O)[C@@H](O)[C@H](O)[C@@H](O)CO; InChIKey FBPFZTCFMRRESA-JGWLITMVSA-N

Synonyms: (-)-sorbitol; (2R,3R,4R,5S)-hexane-1,2,3,4,5,6-hexol; (2S,3R,4R,5R)-hexane-1,2,3,4,5,6-hexol; D-(-)-sorbitol; D-Glucitol; D-SORBITOL; D-Sorbit; D-Sorbitol

KEGG C00794; MetaCyc SORBITOL; ChEBI 17924; BiGG sbt__D

Formed in:
- D-Glucose + D-Fructose <=> Gluconolactone + Sorbitol (rxn00633, EC 1.1.99.28)
- H2O + D-glucitol 6-phosphate <=> Phosphate + Sorbitol (rxn02058, EC 3.1.3.50)
- H2O + Melibiitol <=> Galactose + Sorbitol (rxn02093, EC 3.2.1.22)
- H+ [outside] + Sorbitol [outside] <=> H+ [inside] + Sorbitol [inside] (rxn05648)
- Sorbitol [inside] <=> Sorbitol [outside] (rxn09243)
- D-Fructose + beta-D-Glucose <=> Gluconolactone + Sorbitol (rxn15082, EC 1.1.99.28)
- D-Fructose + alpha-D-Glucose <=> Gluconolactone + Sorbitol (rxn15083, EC 1.1.99.28)
- H2O + Melibiitol <=> Sorbitol + beta D-Galactose (rxn15379, EC 3.2.1.22)
- H2O + Melibiitol <=> Sorbitol + alpha-D-Galactose (rxn15380, EC 3.2.1.22)
- L-xylo-3-hexulose + Donor-H2 <=> Sorbitol + Acceptor (rxn22378)
- H2O [inside] + ATP [inside] + Sorbitol [outside] => ADP [inside] + Phosphate [inside] + H+ [inside] + Sorbitol [inside] (rxn29779)
- beta-D-Glucose + beta-D-Fructose <=> Gluconolactone + Sorbitol (rxn35606, EC 1.1.99.28)
- NADPH + H+ + L-xylo-3-hexulose <=> NADP + Sorbitol (rxn44953)
Consumed in:
- NAD + Sorbitol <=> NADH + H+ + D-Fructose (rxn00634, EC 1.1.1.124, 1.1.1.138)
- NADP + Sorbitol <=> NADPH + D-Glucose + H+ (rxn01310, EC 1.1.1.21)
- ATP + Sorbitol <=> ADP + H+ + D-glucitol 6-phosphate (rxn02057, EC 2.7.1.1)
- ITP + Sorbitol <=> H+ + IDP + D-glucitol 6-phosphate (rxn02059, EC 2.7.1.1)
- dATP + Sorbitol <=> H+ + dADP + D-glucitol 6-phosphate (rxn02060, EC 2.7.1.1)
- FAD + Sorbitol <=> L-Sorbose + FADH2 (rxn02092, EC 1.1.99.21)
- NADP + Sorbitol <=> NADPH + H+ + L-Sorbose (rxn05085, EC 1.1.1.289)
- Sorbitol + A <=> L-Sorbose + AH2 (rxn06027, EC 1.1.99.21)
- Sorbitol + Protein N-pros-phosphohistidine <=> D-glucitol 6-phosphate + Protein histidine (rxn06983, EC 2.7.1.69)
- Phosphoenolpyruvate [inside] + Sorbitol [outside] => Pyruvate [inside] + D-glucitol 6-phosphate [inside] (rxn09242)
- Sorbitol + Acceptor <=> L-Sorbose + Donor-H2 (rxn19380, EC 1.1.99.21)
- Sorbitol + PD00283 <=> MONOMER-56 (rxn28626)
- NADP + Sorbitol <=> NADPH + H+ + alpha-D-Glucose (rxn34768)
- NAD + Sorbitol <=> NADH + H+ + beta-D-Fructose (rxn37282, EC 1.1.1.14)
- NADP + Sorbitol <=> NADPH + H+ + keto-L-sorbose (rxn42022, EC 1.1.1.289)
- Sorbitol + Acceptor <=> Donor-H2 + keto-L-sorbose (rxn44077, EC 1.1.99.21)
- H+ [inside] + Sorbitol [outside] + PTSH-PHOSPHORYLATED [inside] <=> D-glucitol 6-phosphate [inside] + Protein-Histidines [inside] (rxn47348, EC 2.7.1.198)
- Sorbitol + Sulfur-Acceptors <=> 2 H+ + Donor-H2 + keto-L-sorbose (rxn49404)
- Sorbitol [outside] + N(pros)-phospho-L-histidyl-[protein] [inside] <=> D-glucitol 6-phosphate [inside] + L-histidyl-[protein] [inside] (rxn51547)
- O2 + Sorbitol => H2O2 + D-Sorbose (rxn54729)
- O2 + Sorbitol => H2O2 + D-Glucose (rxn56729)
- NAD + Sorbitol <=> NADH + H+ + keto-L-sorbose (rxn60112)